Text mining of the figure suggests these Homo sapiens genes: EGR2, FLT1, KDR, EGFR, TGFBR1, IRS1, IL1B, TNF, VDR

Caption: Working figure of the angiogenesis pathway genes. BMP = bone morphogenetic proteins; EGFR = epidermal growth factor receptor; EGR2 = early growth response 2; FLT1 = vascular endothelial growth factor receptor 1; HIF-1 = hypoxia-inducible factor 1; IGFR = insulin-like growth factor receptor; IL-1A = interleukin-1, alpha; IL-1B = interleukin-1, beta; IL-8 = interleukin-8; IL8RA = interleukin-8 receptor, alpha; IL8RB = interleukin-8 receptor, beta; IRS1 = insulin receptor substrate 1; KDR = vascular endothelial growth factor receptor 2; MMP = matrix metallopeptidases; NF-kB = nuclear factor of kappa light polypeptide gene enhancer in B-cells; PDGF = platelet-derived growth factor; TIE2 = tyrosine-protein kinase receptor; TLR = toll-like receptors; TNF = tumor necrosis factor; VEGF = vascular endothelial growth factor.
Paper: A Candidate-Pathway Approach to Identify Gene-Environment Interactions: Analyses of Colon Cancer Risk and Survival. Noha Sharafeldin, et al. J Natl Cancer Inst. 2015 Sep;107(9):djv160. PMC4651103, F1
Pathway figure: Working figure of the angiogenesis pathway genes
